A drug

Properties
  Formula: C6482H10008N1728O2018S46
  Exact mass: 145816.0778
  Mol weight: 145906.26
  Type: Peptide Monoclonal antibody
  Sequence: (Heavy chain) EVQLLESGGG LVQPGGSLRL SCAASGFTFS SYAMSWVRQA PGKGLEWVSS ISHLGGSTYY ADSVKGRFTI SRDNSKNTLY LQMNSLRAED TAVYYCAGGA NHGKYYYGMD KWGQGTTVTV SSASTKGPSV FPLAPSSKST SGGTAALGCL VKDYFPEPVT VSWNSGALTS GVHTFPAVLQ SSGLYSLSSV VTVPSSSLGT QTYICNVNHK PSNTKVDKRV EPKSCDKTHT CPPCPAPEFE GGPSVFLFPP KPKDTLMISR TPEVTCVVVD VSHEDPEVKF NWYVDGVEVH NAKTKPREEQ YNSTYRVVSV LTVLHQDWLN GKEYKCKVSN KALPASIEKT ISKAKGQPRE PQVYTLPPSR EEMTKNQVSL TCLVKGFYPS DIAVEWESNG QPENNYKTTP PVLDSDGSFF LYSKLTVDKS RWQQGNVFSC SVMHEALHNH YTQKSLSLSP GK (Light chain) QAVLTQPASL SASPGASASL TCTLRSGAPL PKYRIYWYQQ KPGSPPQYLL RYKSDADKHQ GSGVPSRFSG SKDASANAGI LLISGLQSED EADYYCMVWD HGVWYFGGGT KLTVLGQPKA APSVTLFPPS SEELQANKAT LVCLISDFYP GAVTVAWKAD SSPVKAGVET TTPSKQSNNK YAASSYLSLT PEQWKSHRSY SCQVTHEGST VEKTVAPTEC S (Disulfide bridge: H22-H96, H149-H205, H225-L220, H231-H'231, H234-H'234, H266-H326, H372-H430, H'22-H'96, H'149-H'205, H'225-L'220, H'266-H'326, H'372-H'430, L22-L96, L143-L202, L'22-L'96, L'143-L'202)

Efficacy
  Neurodegenerative diseases agent, Anti-synuclein alpha antibody

Targets
  SNCA

Pathways of the targets
  Parkinson disease (hsa05012)
  Pathways of neurodegeneration - multiple diseases (hsa05022)

This drug is Indenebart (USAN/INN).
KEGG drug D12965

Classification
  Target-based classification of drugs > Not elsewhere classified > Cellular process > Membrane trafficking > SNCA

Comment
  Treatment of Parkinson's disease and multiple system atrophy

Cross-references
  CAS: 2864437-88-5
  PubChem: 503268985
